# 2-Thio-N6-dimethylallyladenine in tRNA
KEGG compound C20755
Also called: 2-Sulfanyl-N6-dimethylallyladenine in tRNA; N6-(3-Methylbut-2-en-1-yl)-2-thioadenine in tRNA

Properties:
* Formula: C15H22N5O7PS(C5H8O6PR)n(C5H8O6PR)n

Reactions:
* tRNA containing 6-isopentenyladenosine + Sulfur donor + S-Adenosyl-L-methionine <=> 2-Thio-N6-dimethylallyladenine in tRNA + L-Methionine + 5'-Deoxyadenosine (R10646, EC 2.8.4.3)
* 2-Thio-N6-dimethylallyladenine in tRNA + S-Adenosyl-L-methionine <=> 2-Methylthio-N6-dimethylallyladenine in tRNA + S-Adenosyl-L-homocysteine (R10647, EC 2.8.4.3)

Comment:
* Generic compound in reaction hierarchy

Cross-references:
* PubChem: 254741223
